# transloator
KEGG ortholog K23476
Symbol: yopD, popD, aopD

[Pathways]
- Yersinia infection (map05135)

[Genes in model organisms]
- Pseudomonas aeruginosa PAO1: popD
